UMP biosynthesis via de novo pathway in Malacoplasma penetrans (strain HF-2) (Mycoplasma penetrans)

Class: Pyrimidine metabolism

Sub-pathway: (S)-dihydroorotate from bicarbonate
Step 2 of 3: Aspartate carbamoyltransferase catalytic subunit, gene pyrB (MYPE7890), UniProt Q8EUX9, EC 2.1.3.2
  carbamoyl phosphate + L-aspartate = N-carbamoyl-L-aspartate + phosphate + H(+) [RHEA:20013]
  Evidence for the pathway: by sequence model

Sub-pathway: orotate from (S)-dihydroorotate (NAD(+) route)
Step 1 of 1: Dihydroorotate dehydrogenase B (NAD(+)), catalytic subunit, gene pyrD (MYPE7860), UniProt Q8EUY2, EC 1.3.1.14
  (S)-dihydroorotate + NAD(+) = orotate + NADH + H(+) [RHEA:13513]
  Cofactors: FMN
  Location: Cytoplasm
  Function: Catalyzes the conversion of dihydroorotate to orotate with NAD(+) as electron acceptor.

Sub-pathway: UMP from orotate
Step 1 of 2: Orotate phosphoribosyltransferase, gene pyrE (MYPE7840), UniProt Q8EUY4, EC 2.4.2.10
  orotidine 5'-phosphate + diphosphate = orotate + 5-phospho-alpha-D-ribose 1-diphosphate [RHEA:10380]
  Cofactors: Mg(2+)
  Evidence for the pathway: by sequence model
Step 2 of 2: Orotidine 5'-phosphate decarboxylase, gene pyrF (MYPE7850), UniProt Q8EUY3, EC 4.1.1.23
  orotidine 5'-phosphate + H(+) = UMP + CO2 [RHEA:11596]
  Function: Catalyzes the decarboxylation of orotidine 5'-monophosphate (OMP) to uridine 5'-monophosphate (UMP).
  Evidence for the pathway: by sequence model
